Curated chemical-gene interactions, Comparative Toxicogenomics Database
Organism: Mus musculus

Interactions in context:
- the compound inhibits the reaction [APP protein results in decreased expression of BDNF protein] (PMID 32522471)
- the compound inhibits the reaction [APP protein results in decreased expression of MME protein] (PMID 32522471)
- the compound inhibits the reaction [APP protein results in increased expression of IL6 protein] (PMID 32522471)
- the compound inhibits the reaction [APP protein results in increased expression of MAPT protein] (PMID 32522471)
- the compound inhibits the reaction [APP protein results in increased expression of TNF protein] (PMID 32522471)
- APP protein results in decreased abundance of the compound (PMID 32522471)
- the compound inhibits the reaction [MBP protein results in increased expression of GFAP protein] (PMID 24070732)
- NOS2 gene mutant form promotes the reaction [the compound inhibits the reaction [MBP protein results in increased expression of GFAP protein]] (PMID 24070732)
- the compound inhibits the reaction [Valproic Acid results in increased expression of IL6 protein] (PMID 30273971)
- the compound inhibits the reaction [MBP protein results in increased expression of TFRC protein] (PMID 24070732)
- the compound inhibits the reaction [Valproic Acid results in increased expression of NOS2 protein] (PMID 30273971)
- the compound inhibits the reaction [Valproic Acid results in increased expression of RELA protein] (PMID 30273971)
- the compound inhibits the reaction [Valproic Acid results in increased expression of TNF protein] (PMID 30273971)

Effects on cell and tissue processes:
- the compound inhibits the reaction [Valproic Acid results in increased glutathione metabolic process], in Liver (PMID 30273971)
- the compound inhibits the reaction [[Valproic Acid results in increased glutathione metabolic process] which results in decreased abundance of Malondialdehyde], in Liver (PMID 30273971)
- the compound inhibits the reaction [Valproic Acid results in increased lipid oxidation], in Liver (PMID 30273971)
- the compound inhibits the reaction [[Valproic Acid results in increased lipid oxidation] which results in increased abundance of Malondialdehyde], in Liver (PMID 30273971)
- the compound inhibits the reaction [APP protein results in decreased memory] (PMID 32522471)
- the compound inhibits the reaction [Valproic Acid results in increased negative regulation of superoxide dismutase activity], in Liver (PMID 30273971)
- the compound inhibits the reaction [Valproic Acid results in increased positive regulation of nitric oxide biosynthetic process], in Liver (PMID 30273971)
- the compound inhibits the reaction [APP protein affects response to environmental enrichment] (PMID 32522471)
- the compound inhibits the reaction [MBP protein results in increased superoxide dismutase activity], in Cerebellum (PMID 24070732)

Compound: Agmatine (MeSH D000376)
